nafamostat
Homo sapiens, Comparative Toxicogenomics Database, MeSH C032855

Interactions in context:
- nafamostat binds to and results in decreased activity of FTO protein (PMID 30393114)
- nafamostat inhibits the reaction [[Propofol co-treated with Pharmaceutical Vehicles] results in increased expression of KNG1 protein modified form] (PMID 10655909)

Effects on cell and tissue processes:
- nafamostat results in decreased viral process, in Lung (PMID 33676899)
- nafamostat results in decreased viral process, in Lung, Cell Line, Tumor (PMID 33676899)
